Plcb3 (phospholipase C, beta 3)
Mus musculus, PhosphoSitePlus regulatory sites

Protein type: Carbohydrate Metabolism - inositol phosphate; EC 3.1.4.11; Phospholipase
UniProt: P51432

Modified sites with a known effect (1):
- S537 phosphorylation: TSLEPQKsLGEESLS | function: phosphorylation | process: cell motility, induced; signaling pathway regulation | note: FAK-Y397 phosphorylation, Tpl2-induced cell migration pathway | PMID 21868363
